# Il17d
Organism: Mus musculus

Receptors in cell-cell communication lists:
Cd93 (Complement component C1q receptor): listed by ConnectomeDB2025; PMID 33852831